Signalling family: APRIL signalling
Organism: Homo sapiens
Source: CellChatDB v2

Ligand -> receptor pairs (+ joins subunits):
1. TNFSF13 -> TNFRSF17 (secreted signaling; KEGG: hsa04060)
2. TNFSF13 -> TNFRSF13B (secreted signaling; KEGG: hsa04060)

Ligand-side genes: TNFSF13 (Tumor necrosis factor ligand superfamily member 13)
Receptor genes: TNFRSF13B (Tumor necrosis factor receptor superfamily member 13B); TNFRSF17 (Tumor necrosis factor receptor superfamily member 17)